Dictyodene A, Dictyodene B biosynthetic gene cluster from Dictyostelium discoideum AX4 (MIBiG BGC0002929)

Organism: Dictyostelium discoideum AX4 (NCBI taxon 352472)
Biosynthetic class: PKS, Type I (ketide length 9)
Locus: CM000151.3, positions 499181-506804. Evidence linking the locus to the compound: Knock-out studies [doi:10.1073/pnas.2116122119]; Gene expression correlated with compound production [doi:10.1073/pnas.2116122119]
Annotation: completeness unknown, quality high, entry pending.

Compounds
- Dictyodene A: C19H24O3, 300.1725 Da; class Linear polyketide; SMILES C[C@@H](O)C\C=C\C=C\C=C\C=C\C=C\C=C\C=C(/C)C(O)=O; bioactivity: antifungal at 12.5 µg/mL; structure evidence: NMR [doi:10.1073/pnas.2116122119]
- Dictyodene B: C19H24O3, 300.1725 Da; class Linear polyketide; SMILES C[C@@H](O)C\C=C\C=C\C=C\C=C\C=C\C=C(/C)\C=C\C(O)=O; bioactivity: inhibitor at 58.0 µg/mL, antifungal at 12.5 µg/mL; structure evidence: NMR [doi:10.1073/pnas.2116122119]

Authors used strain AX2, but the identification of this PKS gene is based on genetic sequence of AX4, as that is the only available. Also, they directly reference the works done on strain AX4 when discussing DNA and RNA sequence data. 

Genes, in cluster order
- pks5 (DDB_G0271520, EAL71624.1; 2512 aa, + strand): hypothetical protein. predicted role: biosynthetic; domain order PKS_KS(Iterative-KS) - PKS_AT - PKS_DH2 - cMT - PKS_ER - PKS_KR - PKS_PP

References: doi:10.1073/pnas.2116122119